MNXR101756: (2R,4S)-2-methyl-2,3,3,4-tetrahydroxytetrahydrofuran synthesis (spontaneous)

Reaction: (2R,4S)-2-methyltetrahydrofuran-2,3,3,4-tetrol = (2R,4S)-2-methyl-2,4-dihydroxydihydrofuran-3-one + H2O
Mass and charge balanced.

The same reaction in each source database:
- BiGG MTHTHFSs ((2R,4S)-2-methyl-2,3,3,4-tetrahydroxytetrahydrofuran synthesis (spontaneous)): (2R,4S)-2-methyl-2,3,3,4-tetrahydroxytetrahydrofuran = H2O H2O + (2R,4S)-2-methyl-2,4-dihydroxydihydrofuran-3-one
- MetaCyc RXN-10017: (2R,4S)-2-methyl-2,4-dihydroxydihydrofuran-3-one + H2O => (2R,4S)-2-methyl-2,3,3,4-tetrahydroxytetrahydrofuran
- Rhea 35159: (2R,4S)-2-methyl-2,4-dihydroxydihydrofuran-3-one + H2O = (2R,4S)-2-methyltetrahydrofuran-2,3,3,4-tetrol
- ModelSEED rxn20808 (RXN-10017.c): H2O + (2R,4S)-2-methyl-2,4-dihydroxydihydrofuran-3-one = (2R,4S)-2-methyl-2,3,3,4-tetrahydroxytetrahydrofuran
